Pathway: D-ribose degradation
Organism: Escherichia coli (strain K12 / DH10B)

Class: Carbohydrate metabolism

Sub-pathway: D-ribose 5-phosphate from beta-D-ribopyranose
Step 1 of 2: D-ribose pyranase, gene rbsD (ECDH10B_3936), UniProt B1X9X5, EC 5.4.99.62
  beta-D-ribopyranose = beta-D-ribofuranose [RHEA:25432]
  Location: Cytoplasm
  Evidence for the pathway: by sequence model
